CDKL5 (cyclin dependent kinase like 5)
Homo sapiens, PhosphoSitePlus regulatory sites

Protein type: Cell cycle regulation; EC 2.7.11.22; KINASE; Kinase, protein; Protein kinase, CMGC; Protein kinase, Ser/Thr (non-receptor)
UniProt: O76039

Modified sites with a known effect (1):
- S308 phosphorylation: RLLDRSPsRSAKRKP | function: intracellular localization | note: cytoplasmic localization | PMID 27840050
